Reaction: UDPglucose + trans-Androsterone <-> UDP + trans-Androsterone 3beta-D-glucoside (SABIO-RK)
MetaNetX Reaction: MNXR144315

Arabidopsis thaliana: sterol 3beta-glucosyltransferase (EC 2.4.1.173).
  trans-Androsterone + UDPglucose => UDP + trans-Androsterone 3beta-D-glucoside; rate law Michaelis-Menten; recombinant; pH 8, 37 °C; Vmax 3e-11 mol s^-1 g^-1, Km(trans-Androsterone) 5.9e-05 M
Withania somnifera: sterol 3beta-glucosyltransferase (EC 2.4.1.173).
  trans-Androsterone + UDPglucose => trans-Androsterone 3beta-D-glucoside + UDP; rate law Michaelis-Menten; recombinant; pH 8, 37 °C; Vmax 3e-11 mol s^-1 g^-1, Km(trans-Androsterone) 2.5e-05 M
Also curated for: Arabidopsis thaliana EC 2.4.1.173 sterol 3beta-glucosyltransferase (PMID 17324374); Withania somnifera EC 2.4.1.173 sterol 3beta-glucosyltransferase (PMID 17324374).